motexafin gadolinium
organism not stated, Comparative Toxicogenomics Database, MeSH C437683

Motexafin gadolinium results in decreased activity of protein:
- CYP2C9, CYP3A4, CYP4A1, HMOX1 (PMID 17018578)

Motexafin gadolinium binds to protein:
- POR (PMID 17018578)

Interactions in context:
- HMOX1 results in increased susceptibility to motexafin gadolinium (PMID 17018578)
- [motexafin gadolinium binds to POR protein] which results in decreased activity of HMOX1 (PMID 17018578)
- tin protoporphyrin IX promotes the reaction [HMOX1 results in increased susceptibility to motexafin gadolinium] (PMID 17018578)
